endo-1,3-1,4-beta-glycanase ExoK
KEGG ortholog K16559
Symbol: exoK
EC: 3.2.1.-

## Functional classification
- KEGG Orthology (KO) > Not Included in Pathway or Brite > Unclassified: metabolism > Enzymes with EC numbers

## Cross-references
- COG: COG2273
- CAZy: GH16

## References
- Skorupska A et al. Rhizobial exopolysaccharides: genetic control and symbiotic functions. Microb Cell Fact 5:7 (2006) doi:10.1186/1475-2859-5-7
- Glucksmann MA et al. Genes needed for the modification, polymerization, export, and processing of succinoglycan by Rhizobium meliloti: a model for succinoglycan biosynthesis. J Bacteriol 175:7045-55 (1993) PMID:8226646
